3-phosphoshikimate 1-carboxyvinyltransferase (gene AROA, UniProt A7I0N1, HMDBP12941); also called 5-enolpyruvylshikimate-3-phosphate synthase, EPSP synthase, EPSPS

Organism: Campylobacter hominis ATCC BAA-381
EC: 2.5.1.19
Specific function: Catalyzes the transfer of the enolpyruvyl moiety of phosphoenolpyruvate (PEP) to the 5-hydroxyl of shikimate-3-phosphate (S3P) to produce enolpyruvyl shikimate-3-phosphate and inorganic phosphate.
Domains: EPSP_synthase (PF00275)

Pathways
Biosynthesis of amino acids (map01230); Biosynthesis of secondary metabolites (map01110); chorismate biosynthesis; Phenylalanine, tyrosine and tryptophan biosynthesis (map00400)

Associated metabolites
D-Erythrose; Shikimate-3-phosphate

Gene Ontology
Biological process: cellular amino acid biosynthetic process; aromatic amino acid family biosynthetic process; chorismate biosynthetic process
Cellular component: cytoplasm
Molecular function: 3-phosphoshikimate 1-carboxyvinyltransferase activity